CCR5-OPRD1 complex
Homo sapiens, CORUM

Functions: G protein-coupled receptor signaling pathway; G protein-coupled opioid receptor signaling pathway; chemokine-mediated signaling pathway
Cell line: CEMx174 lymphocytes
Purification: coimmunoprecipitation
Reference: PMID 12413885

Subunits (2):
- CCR5 (C-C motif chemokine receptor 5): C-C chemokine receptor type 5
- OPRD1 (opioid receptor delta 1): Delta-type opioid receptor
